Pathway figure: Kynurenine Pathway and Bipolar Disorder: Intersection of the Monoaminergic and Glutamatergic Systems and Immune Response
Paper: The Kynurenine Pathway and Bipolar Disorder: Intersection of the Monoaminergic and Glutamatergic Systems and Immune Response. Bashkim Kadriu, et al. Mol Psychiatry. ;26(8):4085-4095. PMC7225078, F1
Candidate Homo sapiens genes, from OCR of the figure and alias matching: IDO1, DLX3, TDO2, GRIN1, GRIN2A, GRIN2B, GRIN2C, GRIN2D, GRIN3A, GRIN3B, IL6, IL1B, TNF, KMO, ATP8A2

Caption: The impact of depression on the kynurenine (KYN) pathway in brain and periphery. The figure depicts KYN metabolites and their related effects on neuronal cells (inside boxes) and the enzymes that metabolize them (arrows). The impact of inflammation or stress-related conditions on key rate-limiting enzymes such as indoleamine 2,3-dioxygenase (IDO) shifts KYN metabolism towards microglial byproducts such as 3-hydroxykynurenine (3-HK) and quinolinic acid (QA). This metabolic change is associated with elevated oxidative stress (3-HK and QA) and glutamate excitotoxicity (QA) that could contribute to depressive symptoms (right panel). Conversely, during homeostasis, substantial amounts of KYN are converted to kynurenic acid (KynA), a process mediated by kynurenine aminotransferase II (KAT II) in astrocytes (left panel). At physiologic levels, KynA is an N-methyl-D-aspartate receptor (NMDAR) antagonist and contributes to the clearance of glutamate spillover in the brain.Abbreviations: TNF-α: tumor necrosis factor alpha; IFN-gamma: interferon gamma; IL-6: interleukin-6; α7nAChR: alpha-7-nicotinic acetylcholine receptor.
